Itgae (MGI:MGI:1298377)
GO-CAM causal activity model. Organism: Mus musculus.

Other statements:
- Itgae (located in external side of plasma membrane (part of CD4-positive, alpha-beta T cell)) [PMID 16227984]
- Itgae (located in external side of plasma membrane (part of T cell)) [PMID 16769892]
- Itgae (located in external side of plasma membrane (part of spleen; part of T cell)) [PMID 19008373]
- Itgae (located in external side of plasma membrane) [PMID 23034280]